ModelSEED biochemistry: compounds

5-hexenoate (cpd34985): formula C6H9O2, charge -1, mass 113.136; SMILES C=CCCCC(=O)[O-]; InChIKey XUDOZULIAWNMIU-UHFFFAOYSA-M; synonyms hex-5-enoate; MetaCyc CPD-17686; reaction: ATP + ACP + 5-hexenoate <=> PPi + AMP + 5-hexenoyl-ACPs (rxn42266)
gentamicin A (2'')-phosphate (cpd34986): formula C18H38N4O13P, charge 1, mass 550.499; SMILES C[NH2+][C@@H]1[C@@H](OP(=O)([O-])[O-])[C@@H](O[C@@H]2[C@@H](O)[C@H](O[C@H]3O[C@H](CO)[C@@H](O)[C@H](O)[C@H]3N)[C@@H]([NH3+])C[C@H]2[NH3+])OC[C@H]1O; InChIKey PXSUGBVAGZNENQ-RXPIPMLDSA-O; MetaCyc CPD-17666; reaction: GTP + Gentamicin A <=> GDP + H+ + gentamicin A (2'')-phosphate (rxn42756)
sucrose 4-isovaleroyl-3'-isovalerate (cpd34988): formula C22H38O13, charge 0, mass 510.534; SMILES CC(C)CC(=O)O[C@H]1[C@H](O)[C@@H](O)[C@@H](O[C@]2(CO)O[C@H](CO)[C@@H](O)[C@@H]2OC(=O)CC(C)C)O[C@@H]1CO; InChIKey MEOQZOZNHJAYBW-POETZREFSA-N; synonyms 3',4-di-(3-methyl)butanoyl-sucrose; 3',4-di-isovaleroyl-sucrose; sucrose 4-isovaleroyl-3'-isovaleric acid; MetaCyc CPD-19613
4-(4-hydroxy-3-methoxybenzoyl)-3-(hydroxymethyl)oxolan-2-one (cpd34990): formula C13H14O6, charge 0, mass 266.25; SMILES COc1cc(C(=O)C2COC(=O)C2CO)ccc1O; InChIKey BTVGOSGLWMFBFA-UHFFFAOYSA-N; MetaCyc CPD-20980; reaction: 4-hydroxy-4-(4-hydroxy-3-methoxyphenyl)-tetrahydrofuro[3,4-c]furan-1-one <=> 4-(4-hydroxy-3-methoxybenzoyl)-3-(hydroxymethyl)oxolan-2-one (rxn47734)
hercynylselenocysteine S-oxide (cpd34991): formula C12H20N4O5Se, charge 0, mass 379.274; SMILES C[N+](C)(C)[C@@H](Cc1c[nH]c([Se](=O)C[C@H]([NH3+])C(=O)[O-])n1)C(=O)[O-]; InChIKey MOIMZSCPBVAWBK-PTZMPWRZSA-N; synonyms hercynylselenocysteine sulfoxide; MetaCyc CPD-17042
1,5-dibromo-3-(3,5-dibromo-2-methoxyphenyl)-2-methoxybenzene (cpd34992): formula C14H10Br4O2, charge 0, mass 529.848; SMILES COc1c(Br)cc(Br)cc1-c1cc(Br)cc(Br)c1OC; InChIKey GENAEPUYESSXBW-UHFFFAOYSA-N; synonyms 3,3',5,5'-tetrabromo-2,2'-bianisole; 3,3',5,5'-tetrabromo-2,2'-bimethoxybenzene; MetaCyc CPD-20557
1,4-diamino-2-butanol (cpd34993): formula C4H14N2O, charge 2, mass 106.167; SMILES [NH3+]CCC(O)C[NH3+]; InChIKey HXMVNCMPQGPRLN-UHFFFAOYSA-P; synonyms 2-hydroxyputrescine; MetaCyc CPD-20029; reaction: NADPH + O2 + H+ + Putrescine => H2O + NADP + 1,4-diamino-2-butanol (rxn45970)
ophiobola-1,7,18-triene (cpd34996): formula C25H40, charge 0, mass 340.591; SMILES C=C1CC[C@@H]2/C(C)=C\C[C@H]3[C@@H]([C@@H](C)CCC=C(C)C)CC[C@]3(C)C[C@H]12; InChIKey LEKZSODPLNANJP-HSUIKMJQSA-N; MetaCyc CPD-18467
7-[(3S)-(3-amino-3-carboxypropyl)-4-methyl]wyosine (cpd34997): formula C18H24N6O7, charge 0, mass 436.424; SMILES Cc1nc2n(C)c3c(ncn3[C@@H]3O[C@H](CO)[C@@H](O)[C@H]3O)c(=O)n2c1CCC([NH3+])C(=O)[O-]; InChIKey WFCOGXPRDSFHPT-PQNMNNSOSA-N; synonyms yW-72; MetaCyc CPD-15401
N,N,N-trimethylaminomethaneboronate (cpd34999): formula C4H13BNO2, charge 1, mass 117.964; SMILES C[N+](C)(C)CB(O)O; InChIKey ZEHYOSKORAYDFX-UHFFFAOYSA-N; MetaCyc CPD-19598
5-hydroxy-6-hydrouracil (cpd35000): formula C4H6N2O3, charge 0, mass 130.103; SMILES O=C1NCC(O)C(=O)N1; InChIKey RFKUZJDCLCWCDQ-UHFFFAOYSA-N; MetaCyc CPD-18015
(S)-isoorientaline (cpd35002): formula C19H24NO4, charge 1, mass 329.395; SMILES COc1cc(C[C@H]2c3cc(OC)c(O)cc3CC[NH+]2C)ccc1O; InChIKey OKPOKMCPHKVCPP-HNNXBMFYSA-O; MetaCyc CPD-21510
difficidin (cpd35003): formula C31H43O6P, charge -2, mass 542.651; SMILES C=C/C=C(\C)CCC1C/C=C/C=C(\C)C(OP(=O)([O-])[O-])CCC/C=C\C=C/C=C/CC(C)C(=C)CC(=O)O1; InChIKey ZUWUQYGHRURWCL-XUIVTPDHSA-L; MetaCyc CPD-21474
(-)-kolavenol (cpd35004): formula C20H34O, charge 0, mass 290.488; SMILES CC1=CCC[C@@H]2[C@@](C)(CC/C(C)=C/CO)[C@H](C)CC[C@@]12C; InChIKey PQTMZYKTDFKGKV-UUMJGGROSA-N; MetaCyc CPD-20435
coelimycin P1 (cpd35005): formula C17H21N2O4S, charge 1, mass 348.416; SMILES C/C=C/C(=O)/C1=C/C(=C2/C=CCC[NH2+]2)SC[C@H](NC(C)=O)C(=O)O1; InChIKey RHGMVWUZXGSXCT-IAGKGVPHSA-O; synonyms N-[(3R)-8-[(2E)-but-2-enoyl]-6-[(2E)-5,6-dihydropyridin-2(1H)-ylidene]-2-oxo-3,4-dihydro-2H,6H-1,5-oxathiocin-3-yl]acetamide; MetaCyc CPD-19921; reaction: H+ + N-[(3R)-8-[(2E)-but-2-enoyl]-6-(5,6-dihydropyridin-2-yl)-2-oxo-4,8-dihydro-3H-1,5-oxathiocin-3-yl]acetamide => coelimycin P1 (rxn41420)
Xyl-Rha3S (cpd35006): formula C11H19O12S, charge -1, mass 375.324; SMILES C[C@@H]1OC(O)[C@H](O)[C@H](OS(=O)(=O)[O-])[C@H]1O[C@@H]1OC[C@@H](O)[C@H](O)[C@H]1O; InChIKey XHUMMILEZMVFRA-LTNZHTCXSA-M; synonyms beta-D-xylosyl-L-rhamnopyranose 3-sulfate; MetaCyc CPD-17749
(2S)-2-amino-4-pent-4-enoate (cpd35007): formula C5H9NO2, charge 0, mass 115.132; SMILES C=CC[C@H]([NH3+])C(=O)[O-]; InChIKey WNNNWFKQCKFSDK-BYPYZUCNSA-N; synonyms (2S)-2-amino-4-pentenoate; L-allylglycine; MetaCyc CPD-19411; reaction: H2O + O2 + (2S)-2-amino-4-pent-4-enoate => NH3 + H2O2 + 2-keto-4-pentenoate (rxn60361)
dTDP group (cpd35009): formula C10H14N2O11P2, mass 400.175; MetaCyc DTDP-GROUP
1',4'-dihydroxy-gamma-ionylideneacetate (cpd35010): formula C15H21O4, charge -1, mass 265.328; SMILES C=C1C[C@@H](O)CC(C)(C)[C@@]1(O)/C=C/C(C)=C\C(=O)[O-]; InChIKey AVTDYKVJXAJNCH-FUZQYHGZSA-M; synonyms 1',4'-dihydroxy-gamma-ionylideneacetic acid; MetaCyc CPD-20470
CuCl2 (cpd35011): formula Cl2Cu, charge 0, mass 134.452; SMILES [Cl][Cu][Cl]; InChIKey ORTQZVOHEJQUHG-UHFFFAOYSA-L; synonyms copper bichloride; copper chloride; cupric chloride; MetaCyc CPD-16552
aldehydo-D-mannose 6-phosphate (cpd35013): formula C6H11O9P, charge -2, mass 258.121; SMILES O=C[C@@H](O)[C@@H](O)[C@H](O)[C@H](O)COP(=O)([O-])[O-]; InChIKey VFRROHXSMXFLSN-KVTDHHQDSA-L; synonyms aldehydo-D-mannose-6-P; MetaCyc CPD-15980; reaction: H+ [inside] + D-Mannose [outside] + PTSH-PHOSPHORYLATED [inside] <=> Protein-Histidines [inside] + aldehydo-D-mannose 6-phosphate [inside] (rxn43330)
Ara2-Me (cpd35015): formula C11H20O9, charge 0, mass 296.274; SMILES CO[C@H]1O[C@@H](CO)[C@H](O)[C@H]1O[C@H]1O[C@@H](CO)[C@H](O)[C@H]1O; InChIKey OCEFQDBLDIGMHD-IKJCIIIXSA-N; synonyms beta-L-arabinofuranosyl-(1->2)-1-O-methyl-beta-L-arabinofuranose; MetaCyc CPD-15098
2-hydroxypropyl-beta-cyclodextrin (cpd35018): formula C63H112O42, charge 0; SMILES CC(O)COC[C@H]1O[C@@H]2O[C@H]3[C@@H](O)[C@H](O)[C@@H](O[C@H]4[C@@H](O)[C@H](O)[C@@H](O[C@H]5[C@@H](O)[C@@H](O)[C@@H](O[C@H]6[C@@H](O)[C@H](O)[C@@H](O[C@H]7[C@@H](O)[C@H](O)[C@@H](O[C@H]8[C@@H](O)[C@H](O)[C@@H](O[C@H]1[C@@H](O)[C@@H]2O)O[C@@H]8COCC(C)O)O[C@@H]7COCC(C)O)O[C@@H]6COCC(C)O)O[C@@H]5COCC(C)O)O[C@@H]4COCC(C)O)O[C@@H]3COCC(C)O; InChIKey ODLHGICHYURWBS-BSHKJPLBSA-N; synonyms HP-beta-CD; MetaCyc CPD0-2595
phosphatidylserine (1-cis-vaccenoyl, 2-palmitoleoyl) (cpd35020): formula C40H73NO10P, charge -1, mass 758.991; SMILES CCCCCC/C=C\CCCCCCCCCC(=O)OC[C@H](COP(=O)([O-])OC[C@H]([NH3+])C(=O)[O-])OC(=O)CCCCCCC/C=C\CCCCCC; InChIKey NYEULIFCOVEHLP-SOOGBIBMSA-M; MetaCyc CPD-18364
1,3-epoxypropane (cpd35022): formula C3H6O, charge 0, mass 58.08; SMILES C1COC1; InChIKey AHHWIHXENZJRFG-UHFFFAOYSA-N; synonyms 1,3-propylene oxide; 1,3-trimethylene oxide; oxetane; MetaCyc CPD-19460
N-methylwelwitindolinone B isothiocyanate (cpd35023): formula C22H23ClN2O2S, charge 0, mass 414.949; SMILES C=C[C@]1(C)[C@H](Cl)C[C@H]2C(=O)[C@]1(N=C=S)c1cccc3c1[C@H](C(=O)N3C)C2(C)C; InChIKey RBPIZRWOMRMEOB-AGRNFKIVSA-N; MetaCyc CPD-20811; reaction: S-Adenosyl-L-methionine + welwitindolinone B isothiocyanate <=> S-Adenosyl-homocysteine + H+ + N-methylwelwitindolinone B isothiocyanate (rxn46415)
1-ethylpentylamine (cpd35024): formula C7H18N, charge 1, mass 116.226; SMILES CCCCC([NH3+])CC; InChIKey SRMHHEPXZLWKOK-UHFFFAOYSA-O; synonyms 3-aminoheptane; 3-heptanamine; heptan-3-amine; MetaCyc CPD-14701
Coalpha-[alpha-(benzimidazolyl)]-Cobeta-methylcobamide (cpd35026): formula C61H87CoN13O14P, charge 0, mass 1316.341; SMILES CC1=C2[N]3[C@@H]4[C@H](CC(N)=O)[C@@]2(C)CCC(=O)NC[C@@H](C)OP(=O)([O-])O[C@H]2[C@@H](O)[C@H](O[C@@H]2CO)n2c[n+](c5ccccc52)[Co-3]325([CH3])[N+]3=C1[C@@H](CCC(N)=O)C(C)(C)C3=CC1=[N+]2C(=C(C)C2=[N+]5[C@]4(C)[C@@](C)(CC(N)=O)[C@@H]2CCC(N)=O)[C@@](C)(CC(N)=O)[C@@H]1CCC(N)=O; InChIKey QQOMQMPMJMBHAH-GTPYGKMOSA-L; synonyms benzimidazolyl methylcobamide; MetaCyc CPD-20874
4-thioribothymidine (cpd35027): formula C9H12N2O5S, charge 0, mass 260.264; SMILES O=c1[nH]c(=S)ccn1[C@@H]1O[C@H](CO)[C@@H](O)[C@H]1O; InChIKey ZLOIGESWDJYCTF-XVFCMESISA-N; synonyms 1-(beta-D-ribofuranosyl)-4-thioxo-3,4-dihydropyrimidin-2(1H)-one; 1-beta-D-ribofuranosyl-4-thiouracil; 4-thiouridine; s4T; s4u; thiouridine; MetaCyc CPD-20747; ChEBI 20480; reaction: ATP + 4-thioribothymidine <=> ADP + H+ + 4-thiouridine 5'-phosphate (rxn55576)
ferriheme d1 (cpd35028): formula C34H26FeN4O10, charge -3, mass 706.447; SMILES Cc1c(/C=C/C(=O)[O-])c2[n]3c1C=C1[N+]4=C(C=C5[N+]6=C(C=c7c(C)c(CCC(=O)[O-])c([n]7[Fe-]346)=C2)C(=O)[C@]5(C)CC(=O)[O-])C(=O)[C@]1(C)CC(=O)[O-]; InChIKey NXOUNKKTRDGGDG-JVLDOGSASA-K; MetaCyc CPD-17066
diphenyl ether (cpd35030): formula C12H10O, charge 0, mass 170.21; SMILES c1ccc(Oc2ccccc2)cc1; InChIKey USIUVYZYUHIAEV-UHFFFAOYSA-N; MetaCyc CPD-18739; reaction: NADPH + O2 + H+ + diphenyl ether => NADP + (1S,2S)-3-phenoxycyclohexa-3,5-diene-1,2-diol (rxn43856)
2,4-dinitrophenyl 2-deoxy-2-fluoro-beta-D-glucopyranoside (cpd35031): formula C12H13FN2O9, charge 0, mass 348.241; SMILES O=[N+]([O-])c1ccc(OC2O[C@H](CO)[C@@H](O)[C@H](O)[C@H]2F)c([N+](=O)[O-])c1; InChIKey UFSBFVZQJZMIOU-PRFVCTMUSA-N; synonyms 2,4-dinitrophenyl-2-fluoro-2-deoxy-beta-D-glucopyranoside; MetaCyc CPD-20477
antibiotic T (cpd35032): formula C19H24O5, charge 0, mass 332.396; SMILES C/C=C\C(=O)O[C@@H]1CC2OC3C=C(C)[C@@H]4O[C@@H]4[C@]3(C)[C@@]1(C)C21CO1; InChIKey LAQCZBYXNRANFU-MYVHMNARSA-N; synonyms crotocin; MetaCyc CPD-18598
cyanidin 3-O-(6"-O-malyl-beta-D-glucoside) (cpd35033): formula C25H23O15, charge -1, mass 562.44; SMILES O=C(C[C@@H](O)C(=O)[O-])OC[C@H]1O[C@@H](Oc2cc3c([O-])cc(O)cc3[o+]c2-c2ccc(O)c(O)c2)[C@H](O)[C@@H](O)[C@@H]1O; InChIKey ROSVQRYSFQBSRT-FOQZLENISA-M; MetaCyc CPD-15284; reaction: Cyanidin 3-O-glucoside + 1-O-beta-D-malylglucose <=> D-Glucose + cyanidin 3-O-(6"-O-malyl-beta-D-glucoside) (rxn42377)
methacrylamide (cpd35035): formula C4H7NO, charge 0, mass 85.105; SMILES C=C(C)C(N)=O; InChIKey FQPSGWSUVKBHSU-UHFFFAOYSA-N; MetaCyc CPD-15585
(methylenecyclopropyl)acetyl-CoA (cpd35036): formula C27H38N7O17P3S, charge -4, mass 857.615; SMILES C=C1CC1CC(=O)SCCNC(=O)CCNC(=O)[C@H](O)C(C)(C)COP(=O)([O-])OP(=O)([O-])OC[C@H]1O[C@@H](n2cnc3c(N)ncnc32)[C@H](O)[C@@H]1OP(=O)([O-])[O-]; InChIKey LRZLYYOBCYKACZ-SNIDVWGTSA-J; synonyms (methylenecyclopropyl)acetyl-coenzyme A; MetaCyc CPD-20989
4,4'-bromodiphenyl ether (cpd35038): formula C12H8Br2O, charge 0, mass 328.003; SMILES Brc1cccc(Oc2cccc(Br)c2)c1; InChIKey ALSVFJIXSNRBLE-UHFFFAOYSA-N; MetaCyc CPD-18744
hematinate (cpd35040): formula C8H8NO4, charge -1, mass 182.155; SMILES Cc1c(O)[nH]c(O)c1C=CC(=O)[O-]; InChIKey FFHAPCNWXPGQDN-UHFFFAOYSA-M; synonyms hematinic acid; MetaCyc CPD-18928; reaction: 2 O2 + H2O2 + Heme + 2 H+ + Acceptor <=> 2 CO + Fe+3 + Donor-H2 + tripyrrole + hematinate (rxn45431)
2,4,6-octatrienyl-2-amino-3-hydroxycyclopent-2-enone (cpd35041): formula C13H14NO3, charge -1, mass 233.266; SMILES C/C=C/C=C/C=C/C(=O)NC1=C([O-])CCC1=O; InChIKey BWPSBDLRBZYTLS-ICDJNDDTSA-M; MetaCyc CPD-16941; reaction: ATP + 2-amino-3-hydroxycyclopent-2-enone + (2E,4E,6E)-2,4,6-octatrienoic acid <=> PPi + AMP + H+ + 2,4,6-octatrienyl-2-amino-3-hydroxycyclopent-2-enone (rxn46738)
2-chlorophenylhydrazine (cpd35042): formula C6H7ClN2, charge 0, mass 142.588; SMILES NNc1ccccc1Cl; InChIKey GHGPIPTUDQZJJS-UHFFFAOYSA-N; MetaCyc CPD-21336
5,9,13,17-tetramethyloctadeca-2,4,6,8,12,16-hexaenal (cpd35044): formula C22H32O, charge 0, mass 312.494; SMILES CC(C)=CCC/C(C)=C/CC/C(C)=C/C=C/C(C)=C/C=C/C=O; InChIKey RGFOUBMCEINVTD-GIZFXIFGSA-N; synonyms apo-14'-zeta-carotenal; MetaCyc CPD-21190
[(1R)-1-acetamidoethyl]phosphonate (cpd35045): formula C4H9NO4P, charge -1, mass 165.085; SMILES CC(=O)N[C@@H](C)P(=O)([O-])O; InChIKey OWNNFWRGXJDEEX-SCSAIBSYSA-M; MetaCyc CPD-19242; reaction: Acetyl-CoA + D-(1-Aminoethyl)phosphonate => CoA + [(1R)-1-acetamidoethyl]phosphonate (rxn45428)